Organism: Homo sapiens
Source: PhosphoSitePlus regulatory sites

Modified sites with a known effect (2):
- Y191 phosphorylation: AFGENRFyYTAGSSS | function: molecular association, regulation | process: cell motility, altered | protein binding: Src (induced) | PMID 30664792
- Y192 phosphorylation: FGENRFYyTAGSSSP | function: molecular association, regulation | process: cell motility, altered | protein binding: Src (induced) | PMID 30664792

Protein: CLDN11 (claudin 11)
Protein type: Cell adhesion; Membrane protein, integral; Membrane protein, multi-pass
UniProt: O75508
